Reaction: ITP + itaconate + CoA = itaconyl-CoA + IDP + phosphate
Mass and charge balanced.

The same reaction in each source database:
- KEGG: ITP + Itaconate + CoA <=> IDP + Orthophosphate + Itaconyl-CoA
- ModelSEED: CoA + ITP + Itaconate = Phosphate + IDP + Itaconyl-CoA

Names: itaconate:CoA ligase (IDP-forming); Itaconate:CoA ligase (IDP-forming); R02406; succinate--CoA ligase (GDP-forming)
EC numbers: 6.2.1.4 (succinate--CoA ligase (GDP-forming))
Source identifiers: KEGG R02406, ModelSEED rxn01733
MetaNetX MNXR147650
